MNXR135707: 2-acyl-glycerophospho-glycerol acyltransferase (n-C16:0)

Reaction: hexadecanoate (MNXM108) + 2-Acyl-sn-glycero-3-phosphoglycerol hexadecanoyl (MNXM146342) + ATP (MNXM3) = diphosphate (MNXM11) + AMP (MNXM728294) + Phosphatidylglycerol dihexadecanoyl (MNXM734043)
Not balanced or not checked.
Compounds:
- hexadecanoate (MNXM108; chebi:7896), C16H31O2, charge -1, SMILES CCCCCCCCCCCCCCCC(=O)[O-]
- 2-Acyl-sn-glycero-3-phosphoglycerol hexadecanoyl (MNXM146342; seedM:cpd15346)
- ATP (MNXM3; chebi:30616), C10H12N5O13P3, charge -4, SMILES NC1=NC=NC2=C1N=CN2[C@@H]1O[C@H](COP(=O)([O-])OP(=O)([O-])OP(=O)([O-])[O-])[C@@H](O)[C@H]1O
- diphosphate (MNXM11; chebi:33019), HO7P2, charge -3, SMILES [H]OP(=O)([O-])OP(=O)([O-])[O-]
- AMP (MNXM728294; chebi:456215), C10H12N5O7P, charge -2, SMILES NC1=NC=NC2=C1N=CN2[C@@H]1O[C@H](COP(=O)([O-])[O-])[C@@H](O)[C@H]1O
- Phosphatidylglycerol dihexadecanoyl (MNXM734043; seedM:cpd15538)
EC numbers: 2.3.1.40 (acyl-[acyl-carrier-protein]--phospholipid O-acyltransferase)

The same reaction in each source database:
- ModelSEED rxn07963 (2-acyl-glycerophospho-glycerol acyltransferase (n-C16:0); 2AGPGAT160): ATP + Palmitate + 2-Acyl-sn-glycero-3-phosphoglycerol hexadecanoyl = PPi + AMP + H+ + Phosphatidylglycerol dihexadecanoyl
